STOX1: innate immunity interactions
Curated in InnateDB. Organism: Homo sapiens.

- STOX1 physically associates with CTNNA3 promoter (physical association). chromatin immunoprecipitation assay, trophoblast, PMID 20400461